# Monomethyl fumarate (USAN)
KEGG drug D11492
Also called: Bafiertam (TN)

Properties
* Formula: C5H6O4
* Exact mass: 130.0266
* Mol weight: 130.10

Efficacy
* Immunomodulator

Diseases
* Multiple sclerosis

Classification
* USP drug classification > Central Nervous System Agents > Multiple Sclerosis Agents > Monomethyl Fumarate

Comment
* Treatment of relapsing forms of multiple sclerosis
* Product: D11492<US>

Cross-references
* CAS: 2756-87-8
* PubChem: 384585468
* ChEBI: 167450
* PDB-CCD: UR9[PDBj]
